CNTF
Organism: Homo sapiens
Protein name: Ciliary neurotrophic factor

Receptors in cell-cell communication lists:
IL6ST (Interleukin-6 receptor subunit beta): listed by Baccin 2019 (via LIANA), CellCall (via LIANA), CellTalkDB, Cellinker (via LIANA), ConnectomeDB2025, EMBRACE (via LIANA), Guide to Pharmacology (via LIANA), HPMR (via LIANA), LRdb, NicheNet v1, NicheNet v2, OmniPath ligrecextra, Pavlicev 2017, Qiao 2014, Ramilowski 2015, connectomeDB2020, iTALK; secreted ligand; literature supported; stimulation; PMID 26198319, 32196115, 12643274, 16051226, 10966616, 18775332, 9143707, 36930708
CNTFR (Ciliary neurotrophic factor receptor subunit alpha): listed by Baccin 2019 (via LIANA), CellCall (via LIANA), CellTalkDB, ConnectomeDB2025, EMBRACE (via LIANA), Guide to Pharmacology (via LIANA), HPMR (via LIANA), LRdb, NicheNet v1, NicheNet v2, OmniPath ligrecextra, Pavlicev 2017, Qiao 2014, Ramilowski 2015, connectomeDB2020, iTALK; secreted ligand; literature supported; stimulation; PMID 8627290, 7810882, 10812968, 16051226, 10966616, 18775332, 8081242, 7539796, 20584990, 36930708, 23331499
LIFR (Leukemia inhibitory factor receptor): listed by Baccin 2019 (via LIANA), CellCall (via LIANA), CellTalkDB, ConnectomeDB2025, EMBRACE (via LIANA), Guide to Pharmacology (via LIANA), HPMR (via LIANA), LRdb, NicheNet v1, NicheNet v2, OmniPath ligrecextra, Pavlicev 2017, Qiao 2014, Ramilowski 2015, connectomeDB2020, iTALK; secreted ligand; literature supported; stimulation; PMID 26198319, 32196115, 12643274, 16051226, 10966616, 18775332, 10207005, 36930708
IL6R (Interleukin-6 receptor subunit alpha): listed by Baccin 2019 (via LIANA), CellCall (via LIANA), CellTalkDB, Cellinker (via LIANA), ConnectomeDB2025, EMBRACE (via LIANA), LIANA consensus, LRdb, NicheNet v1, NicheNet v2, OmniPath ligrecextra, Qiao 2014, Ramilowski 2015, connectomeDB2020, iTALK; secreted ligand; literature supported; predicted; PMID 1281789, 12643274
CNTFR+IL6ST+LIFR: listed by CellChatDB (via LIANA), CellPhoneDB (via LIANA), Cellinker (via LIANA), OmniPath ligrecextra; PMID 7810882, 9143707, 26187859, 16051226, 8627290, 12643274, 10812968
CRLF1 (Cytokine receptor-like factor 1): listed by HPMR (via LIANA), LIANA consensus, NicheNet v1, NicheNet v2; predicted
EGFR (Epidermal growth factor receptor): listed by CellCall (via LIANA), CellPhoneDB (via LIANA), CellTalkDB, LIANA consensus; PMID 32103204
CNTFR+LIFR+IL6ST: listed by CellChatDB v2, CellPhoneDB v5, ICELLNET v2; LIFR signalling; secreted signaling; KEGG: hsa04060; ligand-receptor; Cytokine: type 1; PMID 9143707
CNTFR+IL6ST: listed by ICELLNET (via LIANA), LIANA consensus
IL6ST+LIFR: listed by ICELLNET (via LIANA), LIANA consensus
A0A087WTB5: listed by OmniPath ligrecextra; PMID 1281789